Pathway figure: Novel mechanism driving poor-prognostic gastric cancer: overexpression of the transcription factor Krüppel-like factor 16 promotes growth and metastasis of gastric cancer through regulating the Notch pathway
Paper: A novel mechanism driving poor-prognostic gastric cancer: overexpression of the transcription factor Krüppel-like factor 16 promotes growth and metastasis of gastric cancer through regulating the Notch pathway. Ding-Ping Sun, et al. Am J Cancer Res. 2021;11(6):2717-2735. PMC8263687, F8
Automatic matches of the figure's words to Homo sapiens gene names (unchecked): KLF16, MFAP5, CDK2, CTNNB1, CDH2, CDH1

Caption: Model for the effects of KLF16 overexpression in GC. We propose a model in which KLF16 transcriptionally up-regulates MFAP5, which in turn, leads to an activation of the Notch pathway. Activation of Notch pathway, followed by augmentation of PI3K and phospho-AKT, increased cell cycle-related gene expression resulting in GC cell growth. Activation of the Notch pathway also increases EMT-related gene expression resulting in GC cell migration and invasion.
